# dicA

Organism: Escherichia coli K-12 MG1655
Source: RegulonDB 14.5
Location: 1647934-1648341, forward strand
Promoter sequences: the transcription start is the capital letter

Genes in order:
1. dicA (b1570): DNA-binding transcriptional dual regulator DicA

Transcription units:
- dicA; activated by DicA. Weak evidence.
